Candidate Homo sapiens genes, from OCR of the figure and alias matching: MST1, LATS1, LATS2, DKK1, WNT5A, TGFB2, AREG, VGLL4

Caption: The core inhibitory kinase module of the Hippo pathway is composed of MST1/2, MAP4K, and LATS1/2. The transcriptional module is composed of YAP/TAZ and TEAD. (A) When the Hippo pathway is ‘off’, YAP/TAZ are dephosphorylated, accumulated, and they translocate into the nucleus to bind the transcription factors, TEAD1–TEAD4, which enable target gene transcription involved in cell proliferation. (B) When the Hippo pathway is turned ‘on’, LATS1/2 directly phosphorylate YAP/TAZ, which inhibit nuclear import of YAP/TAZ via 14-3-3-mediated cytoplasmic retention, and ubiquitination-mediated proteasomal and autolysosomal degradation. TEAD transcriptional activity is suppressed by VGLL4. LATS indicates large tumor suppressor; MST, mammalian STE20-like protein kinase; YAP, Yes-associated protein; TAZ, transcriptional co-activator with PDZ-binding motif; TEAD, TEA domain family members; VGLL4, transcription cofactor vestigial-like protein 4.
Paper: The Role of Hippo Pathway in Cancer Stem Cell Biology. Jae Hyung Park, et al. Mol Cells. 2018 Feb 28;41(2):83-92. PMC5824027, F1
Pathway figure: Hippo Pathway in Cancer Stem Cell Biology
